Drug group: Metenolone
KEGG drug group DG00140

Class
  Hormonal agent
  DG01590  Androgen receptor agonist
  DG01605  Anabolic steroid

Members
  D08193  Metenolone (INN)
  D01301  Methenolone enanthate (USAN); Metenolone enanthate (JP19)
  D01375  Methenolone acetate (USAN); Metenolone acetate (JP19)  <JP>

Comment
  ATC code: A14AA04
